MNXR161989: Phospholipid: diacylglycerol acyltransferase (16:0/16:1(9Z)/18:3(6Z,9Z,12Z))

Reaction: 1,2-Diacyl-sn-glycerol(16:0/16:1(9Z)) (MNXM1091511) + Phosphatidylethanolamine(16:1(9Z)/18:3(6Z,9Z,12Z)) (MNXM1093861) = Triacylglycerol (16:0/16:1(9Z)/18:3(6Z,9Z,12Z)) (MNXM1094178) + a 1-acyl-sn-glycero-3-phosphoethanolamine (n-C16:1) (MNXM6601)
Not balanced or not checked.
Compounds:
- 1,2-Diacyl-sn-glycerol(16:0/16:1(9Z)) (MNXM1091511; biggM:12dgr1601619Z)
- Phosphatidylethanolamine(16:1(9Z)/18:3(6Z,9Z,12Z)) (MNXM1093861; biggM:pe1619Z183n6)
- Triacylglycerol (16:0/16:1(9Z)/18:3(6Z,9Z,12Z)) (MNXM1094178; biggM:tag1601619Z183n6)
- a 1-acyl-sn-glycero-3-phosphoethanolamine (n-C16:1) (MNXM6601; metacycM:CPD0-2151), C21H42NO7P, charge 0, SMILES CCCCCCCCC=CCCCCCC(=O)OC[C@@H](O)COP(=O)([O-])OCC[NH3+]

The same reaction in each source database:
- BiGG PLDAGAT_PALM_HDE_GLNA_PE_11_c (Phospholipid: diacylglycerol acyltransferase (16:0/16:1(9Z)/18:3(6Z,9Z,12Z))): 1-Acyl-sn-glycero-3-phosphoethanolamine (n-C16:1) + Triacylglycerol (16:0/16:1(9Z)/18:3(6Z,9Z,12Z)) = 1,2-Diacyl-sn-glycerol(16:0/16:1(9Z)) + Phosphatidylethanolamine(16:1(9Z)/18:3(6Z,9Z,12Z))
